Automatic matches of the figure's words to Homo sapiens gene names (unchecked): SIRT1, IGF1, SIRT3

Caption: Possible mechanisms by which metabolic syndrome (MetS) affects age-related hearing loss (ARHL). Mets may cause signal pathway and related factor changes, such as insulin-like growth factor 1 (IGF-1) (; ), adenosine monophosphate-activated protein kinase (AMPK) (), sirtuins (; ; ; ), adiponectin (APN) () and DRP-1 (). These changes lead to mitochondrial changes so that can exacerbate ARHL.
Paper: The influence of metabolic syndrome on age-related hearing loss from the perspective of mitochondrial dysfunction. Dongye Guo, et al. Front Aging Neurosci. 2022;14:930105. PMC9372463, F2
Pathway figure: Influence of metabolic syndrome on age-related hearing loss from the perspective of mitochondrial dysfunction
